Pathway figure: cAMP stimulates p70s6k and Akt through distinct pathways
Paper: Protein Kinase A-Dependent and -Independent Signaling Pathways Contribute to Cyclic AMP-Stimulated Proliferation. Lisa A. Cass, et al. Mol Cell Biol. 1999 Sep;19(9):5882-5891. PMC84437, FIG. 7

Caption: cAMP stimulates p70s6k and Akt through distinct pathways. cAMP robustly activates p70s6k (bold arrow) through a PKA-dependent pathway. In contrast, cAMP exerts modest effects on Akt and membrane ruffling (thin arrow) which are PKA independent. Both PKA-dependent and -independent effectors contribute to cAMP-stimulated mitogenesis, including mTOR/p70s6k, PI3K, and Rac1. cAMP effects on Akt and membrane ruffling are PI3K dependent, although the mechanism of PI3K activation by cAMP has not been elucidated (X). In contrast, cAMP effects on p70s6k are primarily PI3K independent, although a weak PI3K-dependent contribution (dashed arrow) potentially mediated by PDK1 or Akt may be present.
